# Sphingosine 1-phosphate receptor 1

Organism: Homo sapiens
Source: CORUM
Cell line: HEK293 cells
Purification: beta galactosidase complementation
Reference: PMID 17023202

G protein coupled receptors (GPCRs) form homo- and hetero-dimers or -oligomers, which are functionally important. Lysophosphatidic acid (LPA) and sphingosine-1-phosphate (S1P) are bioactive lysophopholipids involved in diverse biological processes. The study examined homo- and hetero-dimerization among three major LPA receptors (LPA(1-3)), three major S1P receptors (S1P(1-3)), as well as OGR1 and GPR4. LPA receptors form homo- and hetero-dimers within the LPA receptor subgroup and hetero-dimers with other receptors (S1P(1-3) and GPR4) (PMID: 17023202).

Subunits (1):
- S1PR1 (sphingosine-1-phosphate receptor 1): Sphingosine 1-phosphate receptor 1; 2 copies

Synonyms: S1PR1 homodimer
Functions: sphingosine-1-phosphate receptor signaling pathway; G protein-coupled receptor signaling pathway
Disease: Investigation of the S1P pathway has led to the approval of three S1PR modulators, fingolimod, siponimod and ozanimod, as medicines for patients with multiple sclerosis (PMID: 33289881).
Drugs: Fingolimod is an FDA-approved sphingosine 1-phosphate (S1P) receptor agonist (PMID: 38031996). Siponimod is a dual agonist at the sphingosine-1 phosphate receptors, S1PR1 and S1PR5 (PMID: 26856814). These S1PR modulators differ in their affinities for S1PR subtypes. Fingolimod (when phosphorylated) targets four of the receptor subtypes (S1PR1 , S1PR3 , S1PR4 and S1PR5 ), while siponimod and ozanimod target S1PR1 and S1PR5, and ponesimod shows high affinity for S1PR1. Notably, fingolimod is a prodrug and must be phosphorylated by sphingosine kinase before it displays binding affinity for S1PRs (PMID: 33289881).
